CACTIN: innate immunity interactions
Curated in InnateDB. Organism: Homo sapiens.

- CACTIN interacts with NFKBIL1 (physical association). anti tag coimmunoprecipitation, epithelial cell, embryonic kidney cell line, PMID 20829348